egf
Organism: Homo sapiens
Source: Almen2009, functional category of intercellular communication
Parent category: receptor

Members (4):
1. EGFR, ERBB2, ERBB3, ERBB4